Bok (MGI:MGI:1858494)
Organism: Mus musculus
Type: Gene Ontology causal activity model

Annotated activities:
- Bok acts causally upstream of or within neuron apoptotic process [direct assay: PMID 9535847]